Reaction catalysed:
- (R)-N-methylcoclaurine + (S)-N-methylcoclaurine + reduced [NADPH--hemoprotein reductase] + O2 = berbamunine + oxidized [NADPH--hemoprotein reductase] + 2 H2O + H(+)
Rhea reactions: (R)-N-methylcoclaurine + (S)-N-methylcoclaurine + reduced [NADPH--hemoprotein reductase] + O2 = berbamunine + oxidized [NADPH--hemoprotein reductase] + 2 H2O + H(+) (RHEA:23576)
Cofactors recorded on its proteins: heme (1)
Pathways recorded on its proteins:
- Alkaloid biosynthesis; berbamunine biosynthesis; berbamunine from (R)-N-methylcoclaurine and (S)-N-methylcoclaurine (1)

Swiss-Prot proteins (1 in 1 organisms):
- Berberis stolonifera (Barberry): CYP80A1 (P47195)

This is EC 1.14.19.66, berbamunine synthase.
Other names: (S)-N-methylcoclaurine oxidase (C-O phenol-coupling)
Class: Oxidoreductases (EC 1.-.-.-) > Acting on paired donors, with incorporation or reduction of molecular oxygen. The oxygen incorporated need not be derived from O2 (EC 1.14.-.-) > With oxidation of a pair of donors resulting in the reduction of molecular oxygen to two molecules of water (EC 1.14.19.-)
Comments:
- A cytochrome P450 (heme-thiolate) protein found in plants.
- Forms the bisbenzylisoquinoline alkaloid berbamunine by phenol oxidation of N-methylcoclaurine without the incorporation of oxygen into the product.
- Reaction of two molecules of (R)-N-methylcoclaurine gives the dimer guattagaumerine.
- Formerly EC 1.1.3.34 and EC 1.14.21.3.
